Glycocholic Acid (part 10 of 11)
Homo sapiens, Comparative Toxicogenomics Database, MeSH D006000

- [Acetaminophen co-treated with Glycochenodeoxycholic Acid co-treated with Deoxycholic Acid co-treated with Chenodeoxycholic Acid co-treated with Glycodeoxycholic Acid co-treated with Glycocholic Acid] results in increased expression of SLC1A4 mRNA (PMID 34589561)
- [Glycochenodeoxycholic Acid co-treated with Deoxycholic Acid co-treated with Chenodeoxycholic Acid co-treated with Glycodeoxycholic Acid co-treated with Glycocholic Acid co-treated with 6-hydroxy-5-((p- sulfophenyl)azo)-2-naphthalenesulfonic acid disodium salt] results in decreased expression of SLC22A1 mRNA (PMID 33819548)
- [Glycochenodeoxycholic Acid co-treated with Deoxycholic Acid co-treated with Chenodeoxycholic Acid co-treated with Glycodeoxycholic Acid co-treated with Glycocholic Acid co-treated with Acetaminophen] results in decreased expression of SLC22A1 mRNA (PMID 33819548)
- [Glycochenodeoxycholic Acid co-treated with Deoxycholic Acid co-treated with Chenodeoxycholic Acid co-treated with Glycodeoxycholic Acid co-treated with Glycocholic Acid co-treated with Atazanavir Sulfate] results in decreased expression of SLC22A1 mRNA (PMID 33819548)
- [Glycochenodeoxycholic Acid co-treated with Deoxycholic Acid co-treated with Chenodeoxycholic Acid co-treated with Glycodeoxycholic Acid co-treated with Glycocholic Acid co-treated with Cyclosporine] results in decreased expression of SLC22A1 mRNA (PMID 33819548)
- [Glycochenodeoxycholic Acid co-treated with Deoxycholic Acid co-treated with Chenodeoxycholic Acid co-treated with Glycodeoxycholic Acid co-treated with Glycocholic Acid co-treated with nefazodone] results in decreased expression of SLC22A1 mRNA (PMID 33819548)
- [Glycochenodeoxycholic Acid co-treated with Deoxycholic Acid co-treated with Chenodeoxycholic Acid co-treated with Glycodeoxycholic Acid co-treated with Glycocholic Acid co-treated with Tartrazine] results in decreased expression of SLC22A1 mRNA (PMID 33819548)
- [Glycochenodeoxycholic Acid co-treated with Deoxycholic Acid co-treated with Chenodeoxycholic Acid co-treated with Glycodeoxycholic Acid co-treated with Glycocholic Acid] results in decreased expression of SLC22A1 mRNA (PMID 33819548, 34589561)
- [Tartrazine co-treated with Glycochenodeoxycholic Acid co-treated with Deoxycholic Acid co-treated with Chenodeoxycholic Acid co-treated with Glycodeoxycholic Acid co-treated with Glycocholic Acid] results in decreased expression of SLC22A1 mRNA (PMID 34589561)
- [Triclosan co-treated with Glycochenodeoxycholic Acid co-treated with Deoxycholic Acid co-treated with Chenodeoxycholic Acid co-treated with Glycodeoxycholic Acid co-treated with Glycocholic Acid] results in decreased expression of SLC22A1 mRNA (PMID 34589561)
- [Tartrazine co-treated with Glycochenodeoxycholic Acid co-treated with Deoxycholic Acid co-treated with Chenodeoxycholic Acid co-treated with Glycodeoxycholic Acid co-treated with Glycocholic Acid] results in decreased expression of SLC22A7 mRNA (PMID 34589561)
- [Tartrazine co-treated with Glycochenodeoxycholic Acid co-treated with Deoxycholic Acid co-treated with Chenodeoxycholic Acid co-treated with Glycodeoxycholic Acid co-treated with Glycocholic Acid] results in decreased expression of SLC2A2 mRNA (PMID 34589561)
- [Glycochenodeoxycholic Acid co-treated with Deoxycholic Acid co-treated with Chenodeoxycholic Acid co-treated with Glycodeoxycholic Acid co-treated with Glycocholic Acid co-treated with Cyclosporine] results in increased expression of SLC35B1 mRNA (PMID 33819548)
- [Glycochenodeoxycholic Acid co-treated with Deoxycholic Acid co-treated with Chenodeoxycholic Acid co-treated with Glycodeoxycholic Acid co-treated with Glycocholic Acid co-treated with nefazodone] results in increased expression of SLC35B1 mRNA (PMID 33819548)
- [Tartrazine co-treated with Glycochenodeoxycholic Acid co-treated with Deoxycholic Acid co-treated with Chenodeoxycholic Acid co-treated with Glycodeoxycholic Acid co-treated with Glycocholic Acid] results in increased expression of SLC39A8 mRNA (PMID 34589561)
- [Acetaminophen co-treated with Glycochenodeoxycholic Acid co-treated with Deoxycholic Acid co-treated with Chenodeoxycholic Acid co-treated with Glycodeoxycholic Acid co-treated with Glycocholic Acid] results in increased expression of SLC4A7 mRNA (PMID 34589561)
- [6-hydroxy-5-((p- sulfophenyl)azo)-2-naphthalenesulfonic acid disodium salt co-treated with Glycochenodeoxycholic Acid co-treated with Deoxycholic Acid co-treated with Chenodeoxycholic Acid co-treated with Glycodeoxycholic Acid co-treated with Glycocholic Acid] results in increased expression of SLC51A mRNA (PMID 34589561)
- [Atazanavir Sulfate co-treated with Glycochenodeoxycholic Acid co-treated with Deoxycholic Acid co-treated with Chenodeoxycholic Acid co-treated with Glycodeoxycholic Acid co-treated with Glycocholic Acid] results in increased expression of SLC51A mRNA (PMID 32152650)
- Fidaxomicin inhibits the reaction [[SLC51A protein binds to SLC51B protein] which results in increased uptake of Glycocholic Acid] (PMID 32294204)
- [Glycochenodeoxycholic Acid co-treated with Deoxycholic Acid co-treated with Chenodeoxycholic Acid co-treated with Glycodeoxycholic Acid co-treated with Glycocholic Acid] results in increased expression of SLC51A mRNA (PMID 32152650, 34589561)
- [SLC51A protein binds to SLC51B protein] which results in increased uptake of Glycocholic Acid (PMID 32294204)
- [Triclosan co-treated with Glycochenodeoxycholic Acid co-treated with Deoxycholic Acid co-treated with Chenodeoxycholic Acid co-treated with Glycodeoxycholic Acid co-treated with Glycocholic Acid] results in increased expression of SLC51A mRNA (PMID 34589561)
- [6-hydroxy-5-((p- sulfophenyl)azo)-2-naphthalenesulfonic acid disodium salt co-treated with Glycochenodeoxycholic Acid co-treated with Deoxycholic Acid co-treated with Chenodeoxycholic Acid co-treated with Glycodeoxycholic Acid co-treated with Glycocholic Acid] results in increased expression of SLC51B mRNA (PMID 34589561)
- [Atazanavir Sulfate co-treated with Glycochenodeoxycholic Acid co-treated with Deoxycholic Acid co-treated with Chenodeoxycholic Acid co-treated with Glycodeoxycholic Acid co-treated with Glycocholic Acid] results in increased expression of SLC51B mRNA (PMID 32152650)
- [Cyclosporine co-treated with Glycochenodeoxycholic Acid co-treated with Deoxycholic Acid co-treated with Chenodeoxycholic Acid co-treated with Glycodeoxycholic Acid co-treated with Glycocholic Acid] results in increased expression of SLC51B mRNA (PMID 32152650)
- [Glycochenodeoxycholic Acid co-treated with Deoxycholic Acid co-treated with Chenodeoxycholic Acid co-treated with Glycodeoxycholic Acid co-treated with Glycocholic Acid] results in increased expression of SLC51B mRNA (PMID 32152650, 34589561)
- [nefazodone co-treated with Glycochenodeoxycholic Acid co-treated with Deoxycholic Acid co-treated with Chenodeoxycholic Acid co-treated with Glycodeoxycholic Acid co-treated with Glycocholic Acid] results in increased expression of SLC51B mRNA (PMID 32152650)
- [Triclosan co-treated with Glycochenodeoxycholic Acid co-treated with Deoxycholic Acid co-treated with Chenodeoxycholic Acid co-treated with Glycodeoxycholic Acid co-treated with Glycocholic Acid] results in increased expression of SLC51B mRNA (PMID 34589561)
- [Tartrazine co-treated with Glycochenodeoxycholic Acid co-treated with Deoxycholic Acid co-treated with Chenodeoxycholic Acid co-treated with Glycodeoxycholic Acid co-treated with Glycocholic Acid] results in increased expression of SLC5A3 mRNA (PMID 34589561)
- [Acetaminophen co-treated with Glycochenodeoxycholic Acid co-treated with Deoxycholic Acid co-treated with Chenodeoxycholic Acid co-treated with Glycodeoxycholic Acid co-treated with Glycocholic Acid] results in increased expression of SLC7A11 mRNA (PMID 34589561)
- [Atazanavir Sulfate co-treated with Glycochenodeoxycholic Acid co-treated with Deoxycholic Acid co-treated with Chenodeoxycholic Acid co-treated with Glycodeoxycholic Acid co-treated with Glycocholic Acid] results in decreased expression of SLCO1B1 mRNA (PMID 32152650)
- [Cyclosporine co-treated with Glycochenodeoxycholic Acid co-treated with Deoxycholic Acid co-treated with Chenodeoxycholic Acid co-treated with Glycodeoxycholic Acid co-treated with Glycocholic Acid] results in decreased expression of SLCO1B1 mRNA (PMID 32152650)
- [Glycochenodeoxycholic Acid co-treated with Chenodeoxycholic Acid co-treated with Deoxycholic Acid co-treated with Glycodeoxycholic Acid co-treated with Glycocholic Acid] results in decreased expression of SLCO1B1 mRNA (PMID 32152650)
- [Glycochenodeoxycholic Acid co-treated with Deoxycholic Acid co-treated with Chenodeoxycholic Acid co-treated with Glycodeoxycholic Acid co-treated with Glycocholic Acid co-treated with Acetaminophen] results in decreased expression of SLCO1B1 mRNA (PMID 33819548)
- [Glycochenodeoxycholic Acid co-treated with Deoxycholic Acid co-treated with Chenodeoxycholic Acid co-treated with Glycodeoxycholic Acid co-treated with Glycocholic Acid co-treated with Atazanavir Sulfate] results in decreased expression of SLCO1B1 mRNA (PMID 33819548)
- [Glycochenodeoxycholic Acid co-treated with Deoxycholic Acid co-treated with Chenodeoxycholic Acid co-treated with Glycodeoxycholic Acid co-treated with Glycocholic Acid co-treated with Cyclosporine] results in decreased expression of SLCO1B1 mRNA (PMID 33819548)
- [Glycochenodeoxycholic Acid co-treated with Deoxycholic Acid co-treated with Chenodeoxycholic Acid co-treated with Glycodeoxycholic Acid co-treated with Glycocholic Acid co-treated with nefazodone] results in decreased expression of SLCO1B1 mRNA (PMID 33819548)
- [Glycochenodeoxycholic Acid co-treated with Deoxycholic Acid co-treated with Chenodeoxycholic Acid co-treated with Glycodeoxycholic Acid co-treated with Glycocholic Acid co-treated with Tartrazine] results in decreased expression of SLCO1B1 mRNA (PMID 33819548)
- [Glycochenodeoxycholic Acid co-treated with Deoxycholic Acid co-treated with Chenodeoxycholic Acid co-treated with Glycodeoxycholic Acid co-treated with Glycocholic Acid co-treated with Triclosan] results in decreased expression of SLCO1B1 mRNA (PMID 33819548)
- [Glycochenodeoxycholic Acid co-treated with Deoxycholic Acid co-treated with Chenodeoxycholic Acid co-treated with Glycodeoxycholic Acid co-treated with Glycocholic Acid] results in decreased expression of SLCO1B1 mRNA (PMID 33819548)
- [nefazodone co-treated with Glycochenodeoxycholic Acid co-treated with Deoxycholic Acid co-treated with Chenodeoxycholic Acid co-treated with Glycodeoxycholic Acid co-treated with Glycocholic Acid] results in decreased expression of SLCO1B1 mRNA (PMID 32152650)
- SLCO1B1 SNP results in increased abundance of Glycocholic Acid (PMID 22022402)
- [Glycochenodeoxycholic Acid co-treated with Deoxycholic Acid co-treated with Chenodeoxycholic Acid co-treated with Glycodeoxycholic Acid co-treated with Glycocholic Acid co-treated with Acetaminophen] results in decreased expression of SLCO1B3 mRNA (PMID 33819548)
- [Acetaminophen co-treated with Glycochenodeoxycholic Acid co-treated with Deoxycholic Acid co-treated with Chenodeoxycholic Acid co-treated with Glycodeoxycholic Acid co-treated with Glycocholic Acid] results in increased expression of SLFN5 mRNA (PMID 34589561)
- [Atazanavir Sulfate co-treated with Glycochenodeoxycholic Acid co-treated with Deoxycholic Acid co-treated with Chenodeoxycholic Acid co-treated with Glycodeoxycholic Acid co-treated with Glycocholic Acid] results in increased expression of SOD2 mRNA (PMID 32152650)
- Curcumin analog inhibits the reaction [[Sodium Cholate co-treated with Deoxycholic Acid co-treated with Glycocholic Acid co-treated with Taurocholic Acid] results in decreased expression of and results in decreased activity of SOD2 protein] (PMID 22316666)
- Curcumin analog inhibits the reaction [[Sodium Cholate co-treated with Deoxycholic Acid co-treated with Glycocholic Acid co-treated with Taurocholic Acid] results in increased expression of and results in decreased activity of SOD2 protein] (PMID 22316666)
- Curcumin analog promotes the reaction [[Sodium Cholate co-treated with Deoxycholic Acid co-treated with Glycocholic Acid co-treated with Taurocholic Acid] results in increased expression of SOD2 protein] (PMID 22316666)
- [Cyclosporine co-treated with Glycochenodeoxycholic Acid co-treated with Deoxycholic Acid co-treated with Chenodeoxycholic Acid co-treated with Glycodeoxycholic Acid co-treated with Glycocholic Acid] results in increased expression of SOD2 mRNA (PMID 32152650)
- [Glycochenodeoxycholic Acid co-treated with Deoxycholic Acid co-treated with Chenodeoxycholic Acid co-treated with Glycodeoxycholic Acid co-treated with Glycocholic Acid co-treated with 6-hydroxy-5-((p- sulfophenyl)azo)-2-naphthalenesulfonic acid disodium salt] results in increased expression of SOD2 mRNA (PMID 33819548)
- [Glycochenodeoxycholic Acid co-treated with Deoxycholic Acid co-treated with Chenodeoxycholic Acid co-treated with Glycodeoxycholic Acid co-treated with Glycocholic Acid co-treated with Acetaminophen] results in increased expression of SOD2 mRNA (PMID 33819548)
- [Glycochenodeoxycholic Acid co-treated with Deoxycholic Acid co-treated with Chenodeoxycholic Acid co-treated with Glycodeoxycholic Acid co-treated with Glycocholic Acid co-treated with Tartrazine] results in increased expression of SOD2 mRNA (PMID 33819548)
- [Glycochenodeoxycholic Acid co-treated with Deoxycholic Acid co-treated with Chenodeoxycholic Acid co-treated with Glycodeoxycholic Acid co-treated with Glycocholic Acid co-treated with Triclosan] results in increased expression of SOD2 mRNA (PMID 33819548)
- manganese(III)-tetrakis(4-benzoic acid)porphyrin inhibits the reaction [[Sodium Cholate co-treated with Deoxycholic Acid co-treated with Glycocholic Acid co-treated with Taurocholic Acid] results in decreased expression of and results in decreased activity of SOD2 protein] (PMID 22316666)
- manganese(III)-tetrakis(4-benzoic acid)porphyrin promotes the reaction [[Sodium Cholate co-treated with Deoxycholic Acid co-treated with Glycocholic Acid co-treated with Taurocholic Acid] results in increased expression of SOD2 protein] (PMID 22316666)
- [nefazodone co-treated with Glycochenodeoxycholic Acid co-treated with Deoxycholic Acid co-treated with Chenodeoxycholic Acid co-treated with Glycodeoxycholic Acid co-treated with Glycocholic Acid] results in increased expression of SOD2 mRNA (PMID 32152650)
- Plant Extracts inhibits the reaction [[Sodium Cholate co-treated with Deoxycholic Acid co-treated with Glycocholic Acid co-treated with Taurocholic Acid] results in decreased expression of and results in decreased activity of SOD2 protein] (PMID 22316666)
- Plant Extracts inhibits the reaction [[Sodium Cholate co-treated with Deoxycholic Acid co-treated with Glycocholic Acid co-treated with Taurocholic Acid] results in increased expression of and results in decreased activity of SOD2 protein] (PMID 22316666)
- [Sodium Cholate co-treated with Deoxycholic Acid co-treated with Glycocholic Acid co-treated with Taurocholic Acid] results in decreased expression of and results in decreased activity of SOD2 protein (PMID 22316666)
- [Sodium Cholate co-treated with Deoxycholic Acid co-treated with Glycocholic Acid co-treated with Taurocholic Acid] results in increased expression of and results in decreased activity of SOD2 protein (PMID 22316666)
- [Glycochenodeoxycholic Acid co-treated with Deoxycholic Acid co-treated with Chenodeoxycholic Acid co-treated with Glycodeoxycholic Acid co-treated with Glycocholic Acid co-treated with Acetaminophen] results in decreased expression of SORL1 mRNA (PMID 33819548)
- [Glycochenodeoxycholic Acid co-treated with Deoxycholic Acid co-treated with Chenodeoxycholic Acid co-treated with Glycodeoxycholic Acid co-treated with Glycocholic Acid co-treated with Atazanavir Sulfate] results in decreased expression of SORL1 mRNA (PMID 33819548)
- [Glycochenodeoxycholic Acid co-treated with Deoxycholic Acid co-treated with Chenodeoxycholic Acid co-treated with Glycodeoxycholic Acid co-treated with Glycocholic Acid co-treated with Cyclosporine] results in decreased expression of SORL1 mRNA (PMID 33819548)
- [Glycochenodeoxycholic Acid co-treated with Deoxycholic Acid co-treated with Chenodeoxycholic Acid co-treated with Glycodeoxycholic Acid co-treated with Glycocholic Acid co-treated with nefazodone] results in decreased expression of SORL1 mRNA (PMID 33819548)
- [Glycochenodeoxycholic Acid co-treated with Deoxycholic Acid co-treated with Chenodeoxycholic Acid co-treated with Glycodeoxycholic Acid co-treated with Glycocholic Acid co-treated with Tartrazine] results in decreased expression of SORL1 mRNA (PMID 33819548)
- [6-hydroxy-5-((p- sulfophenyl)azo)-2-naphthalenesulfonic acid disodium salt co-treated with Glycochenodeoxycholic Acid co-treated with Deoxycholic Acid co-treated with Chenodeoxycholic Acid co-treated with Glycodeoxycholic Acid co-treated with Glycocholic Acid] results in decreased expression of SPC25 mRNA (PMID 34589561)
- [Glycochenodeoxycholic Acid co-treated with Deoxycholic Acid co-treated with Chenodeoxycholic Acid co-treated with Glycodeoxycholic Acid co-treated with Glycocholic Acid] results in decreased expression of SPP2 mRNA (PMID 34589561)
- [Triclosan co-treated with Glycochenodeoxycholic Acid co-treated with Deoxycholic Acid co-treated with Chenodeoxycholic Acid co-treated with Glycodeoxycholic Acid co-treated with Glycocholic Acid] results in decreased expression of SPP2 mRNA (PMID 34589561)
- [Glycochenodeoxycholic Acid co-treated with Deoxycholic Acid co-treated with Chenodeoxycholic Acid co-treated with Glycodeoxycholic Acid co-treated with Glycocholic Acid] results in increased expression of SPX mRNA (PMID 34589561)
- [Atazanavir Sulfate co-treated with Glycochenodeoxycholic Acid co-treated with Deoxycholic Acid co-treated with Chenodeoxycholic Acid co-treated with Glycodeoxycholic Acid co-treated with Glycocholic Acid] results in increased expression of SQSTM1 mRNA (PMID 32152650)
- [Cyclosporine co-treated with Glycochenodeoxycholic Acid co-treated with Deoxycholic Acid co-treated with Chenodeoxycholic Acid co-treated with Glycodeoxycholic Acid co-treated with Glycocholic Acid] results in increased expression of SQSTM1 mRNA (PMID 32152650)
- [nefazodone co-treated with Glycochenodeoxycholic Acid co-treated with Deoxycholic Acid co-treated with Chenodeoxycholic Acid co-treated with Glycodeoxycholic Acid co-treated with Glycocholic Acid] results in increased expression of SQSTM1 mRNA (PMID 32152650)
- [Glycochenodeoxycholic Acid co-treated with Deoxycholic Acid co-treated with Chenodeoxycholic Acid co-treated with Glycodeoxycholic Acid co-treated with Glycocholic Acid co-treated with Acetaminophen] results in decreased expression of SREBF1 mRNA (PMID 33819548)
- [Glycochenodeoxycholic Acid co-treated with Deoxycholic Acid co-treated with Chenodeoxycholic Acid co-treated with Glycodeoxycholic Acid co-treated with Glycocholic Acid co-treated with Atazanavir Sulfate] results in decreased expression of SREBF1 mRNA (PMID 33819548)
- [Glycochenodeoxycholic Acid co-treated with Deoxycholic Acid co-treated with Chenodeoxycholic Acid co-treated with Glycodeoxycholic Acid co-treated with Glycocholic Acid co-treated with Cyclosporine] results in decreased expression of SREBF1 mRNA (PMID 33819548)
- [Glycochenodeoxycholic Acid co-treated with Deoxycholic Acid co-treated with Chenodeoxycholic Acid co-treated with Glycodeoxycholic Acid co-treated with Glycocholic Acid co-treated with nefazodone] results in decreased expression of SREBF1 mRNA (PMID 33819548)
- [Glycochenodeoxycholic Acid co-treated with Deoxycholic Acid co-treated with Chenodeoxycholic Acid co-treated with Glycodeoxycholic Acid co-treated with Glycocholic Acid co-treated with Tartrazine] results in decreased expression of SREBF1 mRNA (PMID 33819548)
- [Glycochenodeoxycholic Acid co-treated with Deoxycholic Acid co-treated with Chenodeoxycholic Acid co-treated with Glycodeoxycholic Acid co-treated with Glycocholic Acid co-treated with Atazanavir Sulfate] results in increased expression of SRP72 mRNA (PMID 33819548)
- [Glycochenodeoxycholic Acid co-treated with Deoxycholic Acid co-treated with Chenodeoxycholic Acid co-treated with Glycodeoxycholic Acid co-treated with Glycocholic Acid co-treated with Cyclosporine] results in increased expression of SRP72 mRNA (PMID 33819548)
- [Glycochenodeoxycholic Acid co-treated with Deoxycholic Acid co-treated with Chenodeoxycholic Acid co-treated with Glycodeoxycholic Acid co-treated with Glycocholic Acid co-treated with nefazodone] results in increased expression of SRP72 mRNA (PMID 33819548)
- [Cyclosporine co-treated with Glycochenodeoxycholic Acid co-treated with Deoxycholic Acid co-treated with Chenodeoxycholic Acid co-treated with Glycodeoxycholic Acid co-treated with Glycocholic Acid] results in increased expression of STIP1 mRNA (PMID 32152650)
- [Acetaminophen co-treated with Glycochenodeoxycholic Acid co-treated with Deoxycholic Acid co-treated with Chenodeoxycholic Acid co-treated with Glycodeoxycholic Acid co-treated with Glycocholic Acid] results in increased expression of STON2 mRNA (PMID 34589561)
- [Glycochenodeoxycholic Acid co-treated with Deoxycholic Acid co-treated with Chenodeoxycholic Acid co-treated with Glycodeoxycholic Acid co-treated with Glycocholic Acid] results in decreased expression of SULT1E1 mRNA (PMID 34589561)
- [Triclosan co-treated with Glycochenodeoxycholic Acid co-treated with Deoxycholic Acid co-treated with Chenodeoxycholic Acid co-treated with Glycodeoxycholic Acid co-treated with Glycocholic Acid] results in decreased expression of SULT1E1 mRNA (PMID 34589561)
- [Acetaminophen co-treated with Glycochenodeoxycholic Acid co-treated with Deoxycholic Acid co-treated with Chenodeoxycholic Acid co-treated with Glycodeoxycholic Acid co-treated with Glycocholic Acid] results in decreased expression of SULT2A1 mRNA (PMID 34589561)
- [Atazanavir Sulfate co-treated with Glycochenodeoxycholic Acid co-treated with Deoxycholic Acid co-treated with Chenodeoxycholic Acid co-treated with Glycodeoxycholic Acid co-treated with Glycocholic Acid] results in decreased expression of SULT2A1 mRNA (PMID 32152650)
- [Cyclosporine co-treated with Glycochenodeoxycholic Acid co-treated with Deoxycholic Acid co-treated with Chenodeoxycholic Acid co-treated with Glycodeoxycholic Acid co-treated with Glycocholic Acid] results in decreased expression of SULT2A1 mRNA (PMID 32152650)
- [Glycochenodeoxycholic Acid co-treated with Deoxycholic Acid co-treated with Chenodeoxycholic Acid co-treated with Glycodeoxycholic Acid co-treated with Glycocholic Acid co-treated with 6-hydroxy-5-((p- sulfophenyl)azo)-2-naphthalenesulfonic acid disodium salt] results in decreased expression of SULT2A1 mRNA (PMID 33819548)
- [Glycochenodeoxycholic Acid co-treated with Deoxycholic Acid co-treated with Chenodeoxycholic Acid co-treated with Glycodeoxycholic Acid co-treated with Glycocholic Acid co-treated with Acetaminophen] results in decreased expression of SULT2A1 mRNA (PMID 33819548)
- [Glycochenodeoxycholic Acid co-treated with Deoxycholic Acid co-treated with Chenodeoxycholic Acid co-treated with Glycodeoxycholic Acid co-treated with Glycocholic Acid co-treated with Tartrazine] results in decreased expression of SULT2A1 mRNA (PMID 33819548)
- [Glycochenodeoxycholic Acid co-treated with Deoxycholic Acid co-treated with Chenodeoxycholic Acid co-treated with Glycodeoxycholic Acid co-treated with Glycocholic Acid co-treated with Triclosan] results in decreased expression of SULT2A1 mRNA (PMID 33819548)
- [Glycochenodeoxycholic Acid co-treated with Deoxycholic Acid co-treated with Chenodeoxycholic Acid co-treated with Glycodeoxycholic Acid co-treated with Glycocholic Acid] results in decreased expression of SULT2A1 mRNA (PMID 33819548, 34589561)
- [nefazodone co-treated with Glycochenodeoxycholic Acid co-treated with Deoxycholic Acid co-treated with Chenodeoxycholic Acid co-treated with Glycodeoxycholic Acid co-treated with Glycocholic Acid] results in decreased expression of SULT2A1 mRNA (PMID 32152650)
- [Tartrazine co-treated with Glycochenodeoxycholic Acid co-treated with Deoxycholic Acid co-treated with Chenodeoxycholic Acid co-treated with Glycodeoxycholic Acid co-treated with Glycocholic Acid] results in decreased expression of SULT2A1 mRNA (PMID 34589561)
- [Triclosan co-treated with Glycochenodeoxycholic Acid co-treated with Deoxycholic Acid co-treated with Chenodeoxycholic Acid co-treated with Glycodeoxycholic Acid co-treated with Glycocholic Acid] results in decreased expression of SULT2A1 mRNA (PMID 34589561)
- [Acetaminophen co-treated with Glycochenodeoxycholic Acid co-treated with Deoxycholic Acid co-treated with Chenodeoxycholic Acid co-treated with Glycodeoxycholic Acid co-treated with Glycocholic Acid] results in increased expression of TAC1 mRNA (PMID 34589561)
- [Glycochenodeoxycholic Acid co-treated with Deoxycholic Acid co-treated with Chenodeoxycholic Acid co-treated with Glycodeoxycholic Acid co-treated with Glycocholic Acid] results in increased expression of TBX3 mRNA (PMID 34589561)
- [Glycochenodeoxycholic Acid co-treated with Deoxycholic Acid co-treated with Chenodeoxycholic Acid co-treated with Glycodeoxycholic Acid co-treated with Glycocholic Acid] results in increased expression of TCEA2 mRNA (PMID 34589561)
- [Glycochenodeoxycholic Acid co-treated with Deoxycholic Acid co-treated with Chenodeoxycholic Acid co-treated with Glycodeoxycholic Acid co-treated with Glycocholic Acid co-treated with 6-hydroxy-5-((p- sulfophenyl)azo)-2-naphthalenesulfonic acid disodium salt] results in increased expression of TFPI mRNA (PMID 33819548)
- [Glycochenodeoxycholic Acid co-treated with Deoxycholic Acid co-treated with Chenodeoxycholic Acid co-treated with Glycodeoxycholic Acid co-treated with Glycocholic Acid co-treated with Acetaminophen] results in decreased expression of TFPI mRNA (PMID 33819548)
- [Glycochenodeoxycholic Acid co-treated with Deoxycholic Acid co-treated with Chenodeoxycholic Acid co-treated with Glycodeoxycholic Acid co-treated with Glycocholic Acid co-treated with Atazanavir Sulfate] results in increased expression of TFPI mRNA (PMID 33819548)
- [Glycochenodeoxycholic Acid co-treated with Deoxycholic Acid co-treated with Chenodeoxycholic Acid co-treated with Glycodeoxycholic Acid co-treated with Glycocholic Acid co-treated with Cyclosporine] results in increased expression of TFPI mRNA (PMID 33819548)
- [Glycochenodeoxycholic Acid co-treated with Deoxycholic Acid co-treated with Chenodeoxycholic Acid co-treated with Glycodeoxycholic Acid co-treated with Glycocholic Acid co-treated with nefazodone] results in increased expression of TFPI mRNA (PMID 33819548)
- [Tartrazine co-treated with Glycochenodeoxycholic Acid co-treated with Deoxycholic Acid co-treated with Chenodeoxycholic Acid co-treated with Glycodeoxycholic Acid co-treated with Glycocholic Acid] results in increased expression of TFPI2 mRNA (PMID 34589561)
- [Glycochenodeoxycholic Acid co-treated with Deoxycholic Acid co-treated with Chenodeoxycholic Acid co-treated with Glycodeoxycholic Acid co-treated with Glycocholic Acid co-treated with 6-hydroxy-5-((p- sulfophenyl)azo)-2-naphthalenesulfonic acid disodium salt] results in decreased expression of TJP2 mRNA (PMID 33819548)
- [Glycochenodeoxycholic Acid co-treated with Deoxycholic Acid co-treated with Chenodeoxycholic Acid co-treated with Glycodeoxycholic Acid co-treated with Glycocholic Acid co-treated with Acetaminophen] results in decreased expression of TJP2 mRNA (PMID 33819548)
